One subsystem of OptFlux repository model iVW583, a genome-scale metabolic model of an organism that the file does not name: 32 reactions and 30 genes.

- LAC + NAD ⇌ NADH + PYR in the cytoplasm. D-lactate dehydrogenase (EC 1.1.1.28), encoded by Contig1603.orf6.
- ATP + PYR → AMP + PEP + PI in the cytoplasm. pyruvate, water dikinase (EC 2.7.9.2), encoded by Contig1836.orf4.
- LACTAL + NAD → LLAC + NADH in the cytoplasm. lactaldehyde dehydrogenase (EC 1.2.1.22), encoded by Contig979.orf2.
- 2 FERI + LLAC → 2 FERO + PYR in the cytoplasm. L-lactate dehydrogenase (cytochrome) (EC 1.1.2.3), encoded by Contig766.orf2.
- 2 FERI + LLAC → 2 FERO + PYR in the cytoplasm. L-lactate dehydrogenase (cytochrome) (EC 1.1.2.3), encoded by Contig1720.orf6.
- LACTAL + NAD → LLAC + NADH in the cytoplasm. lactaldehyde dehydrogenase (EC 1.2.1.22), encoded by Contig1008.orf2.
- LACTAL + NAD → LLAC + NADH in the cytoplasm. lactaldehyde dehydrogenase (EC 1.2.1.22), encoded by Contig1562.orf2.
- LACTAL + NAD → LLAC + NADH in the cytoplasm. lactaldehyde dehydrogenase (EC 1.2.1.22), encoded by Contig1569.orf2.
- LACTAL + NAD → LLAC + NADH in the cytoplasm. lactaldehyde dehydrogenase (EC 1.2.1.22), encoded by Contig1695.orf2.
- LACTAL + NAD → LLAC + NADH in the cytoplasm. lactaldehyde dehydrogenase (EC 1.2.1.22), encoded by Contig1737.orf2.
- LACTAL + NAD → LLAC + NADH in the cytoplasm. lactaldehyde dehydrogenase (EC 1.2.1.22), encoded by Contig1791.orf7.
- LACTAL + NAD → LLAC + NADH in the cytoplasm. lactaldehyde dehydrogenase (EC 1.2.1.22), encoded by Contig1819.orf2.
- LACTAL + NAD → LLAC + NADH in the cytoplasm. lactaldehyde dehydrogenase (EC 1.2.1.22), encoded by Contig1834.orf8.
- LACTAL + NAD → LLAC + NADH in the cytoplasm. lactaldehyde dehydrogenase (EC 1.2.1.22), encoded by Contig1987.orf2.
- LACTAL + NAD → LLAC + NADH in the cytoplasm. lactaldehyde dehydrogenase (EC 1.2.1.22), encoded by Contig2039.orf4.
- LACTAL + NAD → LLAC + NADH in the cytoplasm. lactaldehyde dehydrogenase (EC 1.2.1.22), encoded by Contig2064.orf6.
- LACTAL + NAD → LLAC + NADH in the cytoplasm. lactaldehyde dehydrogenase (EC 1.2.1.22), encoded by Contig2139.orf34.
- 2 ACCOA ⇌ AACCOA + COA in the cytoplasm. acetoacetyl-CoA thiolase (EC 2.3.1.9), encoded by Contig1642.orf4.
- 2 ACCOA ⇌ AACCOA + COA in the cytoplasm. acetoacetyl-CoA thiolase (EC 2.3.1.9), encoded by Contig1046.orf2.
- 2 ACCOA ⇌ AACCOA + COA in the cytoplasm. acetoacetyl-CoA thiolase (EC 2.3.1.9), encoded by Contig1790.orf2.
- 2 ACCOA ⇌ AACCOA + COA in the cytoplasm. acetoacetyl-CoA thiolase (EC 2.3.1.9), encoded by Contig2123.orf15.
- 2 ACCOA ⇌ AACCOA + COA in the cytoplasm. acetoacetyl-CoA thiolase (EC 2.3.1.9), encoded by Contig2144.orf14.
- ACCOA + OIVAL → COA + IPPMAL in the cytoplasm. 2-isopropylmalate synthase (EC 2.3.3.13), encoded by Contig1314.orf2.
- ACCOA + OIVAL → COA + IPPMAL in the cytoplasm. 2-isopropylmalate synthase (EC 2.3.3.13), encoded by Contig2054.orf9.
- ACCOA + GLX → COA + MAL in the cytoplasm. malate synthase (EC 2.3.3.9), encoded by Contig1813.orf5.
- MAL + NAD → CO2 + NADH + PYR in the cytoplasm. malate dehydrogenase (oxaloacetate-decarboxylating) (EC 1.1.1.38), encoded by Contig2046.orf10.
- MAL + NAD → CO2 + NADH + PYR in the cytoplasm. malate dehydrogenase (oxaloacetate-decarboxylating) (EC 1.1.1.38), encoded by Contig1935.orf3.
- MAL + NADP → CO2 + NADPH + PYR in the cytoplasm. malate dehydrogenase (oxaloacetate-decarboxylating) (NADP+) (EC 1.1.1.40), encoded by Contig1935.orf3.
- MAL + NADP → CO2 + NADPH + PYR in the cytoplasm. malate dehydrogenase (oxaloacetate-decarboxylating) (NADP+) (EC 1.1.1.40), encoded by Contig2046.orf10.
- MAL + NADP ⇌ NADPH + OA in the cytoplasm. malate dehydrogenase (NADP+) (EC 1.1.1.82), encoded by Contig1565.orf6.
- AC + ATP → ACETYLP + ADP in the cytoplasm. acetate kinase (EC 2.7.2.1), encoded by Contig1635.orf2.
- ACETYLP → AC + PI in the cytoplasm. acylphosphatase (EC 3.6.1.7), encoded by Contig1762.orf6.

Subsystem: Pyruvate metabolism